Pathway figure: Transsulfuration pathway (TSP) and related pathways
Paper: The Role of the Transsulfuration Pathway in Non-Alcoholic Fatty Liver Disease. Mikkel Parsberg Werge, et al. J Clin Med. 2021 Mar;10(5):1081. PMC7961611, F1
Automatic matches of the figure's words to Homo sapiens gene names (unchecked): HLA-DRB1, BHMT, GNMT, MTHFR, CBS, HPD

Caption: The transsulfuration pathway (TSP) and related pathways. Metabolites: 5-MTHF, 5-methyltetrahydrofolate; 5,10-CH2-THF. 5-10-methylenehydrofolate; aKG, α-ketoglutarate; aKB, α-ketobutyrate; ATP; adenosine triphosphate; B2, riboflavin; B6, pyridoxal 5′-phosphate; B12, cobalamin; H2S, hydrogen sulfide; NH4+, ammonia; Pi, inorganic phosphate; PPi, pyrophosphate; SAH, S-adenosylhomocysteine; SAM, S-adenosylmethionine; SO32−, sulfite; THF, tetrahydrofolate.
